Organism: Aquifex aeolicus (strain VF5)

Sub-pathway: S-adenosylmethioninamine from S-adenosyl-L-methionine
Step 1 of 1: S-adenosylmethionine decarboxylase proenzyme, gene speH (aq_254), UniProt O66615, EC 4.1.1.50
  S-adenosyl-L-methionine + H(+) = S-adenosyl 3-(methylsulfanyl)propylamine + CO2 [RHEA:15981]
  Cofactors: pyruvate
  Evidence for the pathway: by sequence model

Pathway: S-adenosylmethioninamine biosynthesis (amine and polyamine biosynthesis) in Aquifex aeolicus (strain VF5).
